Organisms with evidence: Arabidopsis thaliana, Ipomoea batatas, Nicotiana tabacum
Source: PlantCyc 17.0

Reaction steps:
1. S-(2E,6E)-farnesyl-L-cysteine + dioxygen + H2O => (2E,6E)-farnesal + L-cysteine + hydrogen peroxide (EC 1.8.3.5, 1.8.3.6)
   enzyme: farnesylcysteine lyase [Arabidopsis thaliana], encoded by FCLY (AT5G63910); evidence: PMID 17425716, 9287348, 19969520. Note: Farnesylcysteine lyase (FCLY) can act to begin the recycling of S-(2E,6E)-farnesyl-L-cysteine (FC) residues that have been cleaved off the C-terminal end of prenylated proteins when they are degraded. Two fcly mutants have reduced levels of FC lyase activity.These mutants also have increased sensitivity to ABA suggesting that elevated levels of FC in these mutants might be serving as competitive inhibitors of the prenylcysteine methyltransferases that normally down-regulate ABA signaling. In addition to characterizing mutants, experiments were performed using Arabidopsis membranes. These revealed the presence of a protein with FC lyase activity with an apparent specific activity of 156 +/- 11 pmol min -1 mg -1. This activity could be detected in cultured cells, seedlings, flowers, stems, and roots. Competition assays using membrane fractions and all-trans-geranylgeranylcysteine (GGC) or geranylcysteine demonstrated a strong preference for S-(2E,6E)-farnesyl-L-cysteine. This contrasts with a purified prenylcysteine lyase identified from bovine serum that has similar activity using both FC and GGC. In addition, the Arabidopsis FC lyase found in membrane fractions acts on N-acetyl-farnesylcysteine, a model substrate that mimics the farnesylated C-terminal residue on a protein. This activity suggests that the enzyme may be able to de-farnesylate the farnesylated cysteine residues that are part of prenylated proteins.. However, because all of these experiments were done using unpurified Arabidopsis membranes, these enzymatic activities and characteristics could not be conclusively linked to the FCLY encoded by the Arabidopsis gene AT5G63910. Therefore, further work was done using FCLY expresessed in Sf9 cells. This protein was N-glycoslyated when translated in the presence of microsomal membrane fractions in vitro which can explain the discrepancy between the predicted molecular weight and the weight calculated based on migration of the purified enzyme on an SDS-PAGE gel. The recombinant protein showed direct activity on FC in vitro and also showed inhibition by N-acetyl-farnesylcysteine and farnesyl homocysteine. Again, all-trans-geranylgeranylcysteine had no effect on the activity of FC lyase suggesting that this is not a substrate of the enzyme in planta. This enzyme is likely to be present in vacuolar membranes based on proteomic experiments [PMID 15539469, 17151019] and the identification of two potential vacuolar sorting signals.
2. (2E,6E)-farnesal + NADPH + H+ <=> (2E,6E)-farnesol + NADP+ (EC 1.1.1.216)
   enzyme: farnesol dehydrogenase [Ipomoea batatas], gene not recorded; evidence: PMID 19940247. Note: Farnesol dehydrogenase was identified in sweet potato (Ipomoea batatas) root tissue infected with black rot fungus (Ceratocystis fimbriata). Based on permeation chromatography, the enzyme is hypothesized to form a homodimer. A partially purified enzyme acts in an NADPH-dependent manner using 2-trans,-6-trans-farnesol as its preferred substrate. It has reduced activity with 2-cis,6-trans-farnesol (~83%), geraniol (58%), citonerol (38%), nerol (36%), and decanol (10%). Enzyme activity can be completely inhibited by N-ethylmaleimide, CuCl2, and ZnCl2and inhibited by 49% by EDTA, indicating that some metals that are chelatd by this compound may be participating in the reactions. In the absence of black rot fungus infection or wounding, low levels of farnseol dehydrogenase activity can be detected in sweet potato tissue. But, the level of activity increases over two days following infection and over one day following wounding. This enzymatic activity is expected to be upstream of the production of several furano-sesquiterpenoids produced in sweet potato based on radioactive tracer studies such as ipomeamarone. Interestingly, although the level of furano-sesquiterpenoids increases in response to fungal infection, it remains unchanged following wounding despite an increase in farnesol dehydrogenase activity. Although the farnesol dehydrogenase has not been cloned in sweet potato, a gene encoding a comparable enzyme from the mosquito Aedes aegypti has been identified.
3. CTP + (2E,6E)-farnesol => CDP + (2E,6E)-farnesyl phosphate + H+ (EC 2.7.1.216)
   enzyme: farnesol kinase [Nicotiana tabacum], gene not recorded; evidence: PMID 10557276, 8179579, 9606952. Note: An enzyme in the microsomal fraction of cultured Nicotiana tabacum cells is capable of converting 2-trans,-6-trans-farnesol to 2-trans,-6-trans-farnesyl monophosphate. A related kinase activity has been identified in the same fraction, but, it is unknown whether it can be attributed to the same or a different enzyme. Therefore this activity has been separately assigned to farnesyl monophosphate kinase. The 2-trans,-6-trans-farnesyl monophosphate product of this enzyme can be converted into (2E,6E)-farnesyl diphosphate which can be used for several different purposes including protein prenylation, sterol biosynthesis, and sesquiterpene biosynthesis. This enzyme can utilize ATP, GTP, and UTP as alternative phosphate donors, but, it has somewhat more activity with CTP. A similar enzymatic activity has also been detected in the microalgae, Botryococcus braunii in vitro and it also involves the use of CTP, but a more broad nucleotide phosphate donor range has been observed for a similar enzyme found in rat liver. In the microsomal fraction containing both this activity and farnesyl monophosphate kinase activity, the maximum amount of phosphorylated products is generated using 500 μM CTP and 20 μM 2-trans,-6-trans-farnesol and the kinase activity is optimal at 2-5 mM MgCl2 and |. Experiments using radiolabeled CTP helped to prove that this enzyme actually forms 2-trans,-6-trans-farnesyl monophosphate directly instead of this compound arising from the activity of a phosphatase on (2E,6E)-farnesyl diphosphate formed by a pyrophosphoryl transfer to 2-trans,-6-trans-farnesol. In addition, this enzyme does not appear to be able to catalyze the reverse reaction based on experiments using radiolabeled CDP as a potential phosphate acceptor from 2-trans,-6-trans-farnesyl monophosphate. A similar activity for converting geranylgeraniol to all-trans-geranyl-geranyl monophosphate has also been detected in this microsomal fraction. But again, there is no indication of whether it is performed by this enzyme or a related monophosphate kinase.
   enzyme: farnesol kinase [Arabidopsis thaliana], encoded by AT5G58560; evidence: PMID 21395888, 17425716. Note: FOLK is a farnesol kinase that can also act on geraniol and geranylgeraniol. This enzyme might play a role in protecting Arabidopsis cells from a toxic build-up of several intermediates produced during the removal and recycling of farnesylated compounds from farnesylated proteins. Experiments performed using membranes from Arabidopsis demonstrate that the enzyme responsible for producing (2E,6E)-farnesyl phosphate (FP) can accept ATP, CTP, GTP, or UTP. FOLK appears to be the sole enzyme responsible for this activity in Arabidopsis thaliana because folk mutants that do not express the gene have no measurable farnesol kinase activity. Expression of this enzyme in yeast also led to the production of FP, however, the nucleotide preference of the enzyme could not be determined in that experimental system. There was no indication that FOLK phosphorylated FP to produce (2E,6E)-farnesyl phosphate in yeast. These results, in combination with the work done using Arabidopsis membrane fractions, indicate that a separate CTP-dependent enzyme likely acts as the FP kinase in Arabidopsis thaliana. Interestingly, the phenotype of folk mutants reveals that they may play a role in abscisic acid signaling and carpel formation in Arabidopsis thaliana.
4. (2E,6E)-farnesyl phosphate + CTP => (2E,6E)-farnesyl pyrophosphate + CDP (EC 2.7.4.32)
   enzyme: farnesyl monophosphate kinase [Nicotiana tabacum], gene not recorded; evidence: PMID 10557276, 9606952. Note: An enzyme in the microsomal fraction of cultured Nicotiana tabacum cells is capable of converting 2-trans,-6-trans-farnesyl monophosphate to (2E,6E)-farnesyl diphosphate. A related kinase activity has been identified in the same fraction, but, it is unknown whether it can be attributed to the same or a different enzyme. Therefore this activity has been separately assigned to farnesol kinase. The (2E,6E)-farnesyl diphosphate product of this enzyme can be used for several different purposes including protein prenylation, sterol biosynthesis, and sesquiterpene biosynthesis. This enzyme seems to be depedent on CTP, and has almost no activity when incubated with ATP, GTP, or UTP. A similar enzymatic activity has also been detected in rat liver and it also appears to require CTP in lieu of other nucleotide phosphate dononrs. In the microsomal fraction expressing both this activity and farnesol kinase activty, the maximum amount of phosphorylated products is generated using 500 μM CTP and 20 μM 2-trans,-6-trans-farnesol and the kinase activity is optimal at 2-5 mM MgCl2. Experiments using radiolabeled CTP helped to prove that this enzyme actually uses 2-trans,-6-trans-farnesyl monophosphate as a substrate rather than catalyzing a pyrophosphoryl transfer to 2-trans,-6-trans-farnesol. In addition, there is evidence that it is capable of catalyzing the reverse reaction based on experiments using radiolabeled CDP as a phosphate acceptor from (2E,6E)-farnesyl diphosphate. A similar activity for converting all-trans-geranyl-geranyl monophosphate to all-trans-geranyl-geranyl diphosphate has also been detected by this microsomal fraction. But again, there is no indication of whether it is performed by this enzyme or a related monophosphate kinase.

Genes (2): FCLY, AT5G58560

The pathway described above is: farnesylcysteine salvage pathway

Identifier: PWY-6577
Pathway class: All-Trans-Farnesyl-PP-Biosynthesis; Detoxification
Linked pathways: (2E,6E)-farnesyl pyrophosphate -> epoxysqualene biosynthesis -> phytosterol biosynthesis (plants)
Expected taxonomic range: Viridiplantae
References: PMID 21062446, 19969520, 10557276, 17425716, 9299388, 9606952, 8811180, 10938345, 1917931

Summary:
Protein prenylation is an important regulatory modification that can often affect the ability of proteins to interact with membranes or other proteins. Through a series of successive reactions, prenylated proteins typically end up with a C-terminal cysteine residue bearing a farnesylcysteine or geranylgeranylcysteine methyl ester. Therefore, during the process of prenylated protein degradation, S-(2E,6E)-farnesyl-L-cysteine or all-trans-geranylgeranylcysteine are typically released [PMID 17425716, 19969520]. The pathway depicted here shows a way that these isoprenylcysteine compounds can be recycled for further use in the cell while preventing the accumulation of potentially dangerous substances. For instance, free S-(2E,6E)-farnesyl-L-cysteine can cause problems for cells by acting as a competitive inhibitor of regulatory isoprenylcysteine methyltransferases (ICMTs) that modify prenylated proteins [PMID 19969520]. And, 2-trans,-6-trans-farnesol can be toxic at high levels [PMID 10938345]. Meanwhile, (2E,6E)-farnesyl diphosphate is an important compound used for protein prenylation, sterol biosynthesis, and sesquiterpene biosynthesis [PMID 10557276]. Although this pathway has been hypothesized to occur in Arabidopsis thaliana col and other important enzymatic activities associated with the pathway have been detected in Nicotiana tabacum and Ipomoea batatas, there is no direct evidence for all of the enzymes present in the pathway in any one species. It is also unclear what other species this pathway is likely to exist in. Given the widespread occurence of prenylated proteins and biosynthetic pathways that utilize (2E,6E)-farnesyl diphosphate in the plant kingdom, numerous plant species may use this pathway. However, there are alternative mechanisms for metabolizing S-(2E,6E)-farnesyl-L-cysteine and farnesylcysteine methyl esters that depend on the activity of flavin-dependent monooxygenases or cysteine Β-lyases shown to exist in pigs and rats [PMID 8199308, 2318851] which may also exist in some plants. Yeast also certainly generate farnesylated proteins [PMID 1917931], but the fate of S-(2E,6E)-farnesyl-L-cysteine and farnesylcysteine methyl esters in fungi is unknown. Currently, there is no evidence for the existence of this pathway in prokaryotes. Interestingly, blocks in early steps in this pathway can affect biological processes that depend on protein prenylation. For instance, abscisic acid (ABA)-mediated signaling in Arabidopsis thaliana col involves the targeted methylation of the farnesylcysteine residue on prenylated proteins via isoprenylcysteine methyltransferases (ICMTs). Normal ABA signaling is disrupted when mutants with lowered farnesylcysteine lyase activity have elevated levels of free S-(2E,6E)-farnesyl-L-cysteine that acts as a competitive inhibitor of ICMTs [PMID 17425716, 19969520].
